Data on one enzyme class from the literature (BRENDA)
Reaction: 5-formimidoyltetrahydrofolate + glycine = tetrahydrofolate + N-formimidoylglycine

Substrates and products:
- 5-formimidoyltetrahydrofolate + glycine <=> tetrahydrofolate + N-formimidoglycine; Clostridium cylindrosporum, Clostridium acidi-urici [Rabinowitz 1956, Rabinowitz 1957, Sagers 1956]

Purification:
- precipitation at pH 5.0, calcium phosphate, alumina Cgamma, 10fold purification; Clostridium cylindrosporum [Rabinowitz 1957]

Enzyme: EC 2.1.2.4: glycine formimidoyltransferase.
Class: Transferases > Transferring one-carbon groups > Hydroxymethyl-, formyl- and related transferases
Synonyms: FIG formiminotransferase, formiminoglycine formiminotransferase, glycine formiminotransferase
BRENDA pathways: purine metabolism
KEGG pathways: One carbon pool by folate; Purine metabolism
MetaCyc pathways: purine nucleobases degradation I (anaerobic); purine nucleobases degradation II (anaerobic)
Protein:
- Clostridium cylindrosporum, Clostridium acidi-urici [Rabinowitz 1956, Rabinowitz 1957, Sagers 1956]

References:
[Rabinowitz 1956] Rabinowitz, J.C.; Pricer, W.E. Formimino-tetrahydrofolic acid and methenyltetrahydrofolic acid as intermediates in the formation of N10-formyltetrahydrofolic acid (1956), J. Am. Chem. Soc., 78, 5702-5704.
[Rabinowitz 1957] Rabinowitz, J.C.; Pricer, W.E. Formation, isolation and properties of 5-formiminotetrahydrofolic acid (1957), Fed. Proc., 16, 236.
[Sagers 1956] Sagers, R.D.; Beck, J.V.; Gruber, W.; Gunsalus, I.C. A tetrahydro-folic acid linked formimino transfer enzyme (1956), J. Am. Chem. Soc., 78, 694-695.